16-alpha-hydroxygypsogenate (cpd25698) in ModelSEED biochemistry

formula C30H44O6, charge -2, mass 502.0; SMILES CC1(C)CC[C@]2(C(=O)[O-])C(O)C[C@]3(C)C(=CCC4[C@@]5(C)CC[C@H](O)[C@@](C)(C(=O)[O-])C5CC[C@]43C)C2C1; InChIKey NZUXOCGZXRCSGC-JPROVCBJSA-L

Synonyms: 16-alpha-hydroxygypsogenic acid

MetaCyc CPD-9476

Consumed in:
- 16-alpha-hydroxygypsogenate + UDP-GLUCOSE <=> UDP + 16-alpha--hydroxygypsogenic acid-28-beta-D-glucoside (rxn25306, EC 2.4.1.-)
- UDP-glucose + 16-alpha-hydroxygypsogenate <=> UDP + 16-alpha--hydroxygypsogenic acid-28-beta-D-glucoside (rxn37394, EC 2.4.1.-)